Bimetallic Ca/Zn Nanoagonist Remould the Immunosuppressive Hepatocellular Carcinoma Microenvironment Following Incomplete Microwave Ablation via Pyroptosis and the STING Signaling Pathway
Bimetallic Ca/Zn Nanoagonist Remould the Immunosuppressive Hepatocellular Carcinoma Microenvironment Following Incomplete Microwave Ablation via Pyroptosis and the STING Signaling Pathway. Yuan Ling, et al. Adv Sci (Weinh). 2025 Jun;12(23). PMC12199322, S1

Multifunctional bimetallic Ca/Zn nanoantagonist (PZH/Zn@CaNA) remodels the incomplete microwave ablation tumor microenvironment by inhibiting the activation cascade of the JAK2‐STAT3 pathway in parallel to enhance oxidative stress‐induced pyroptosis in cancer cells. (M1: M1‐like macrophages; M2: M2‐like macrophages; DC: dendritic cells; MDSC: myeloid‐derived suppressor cells; Treg cells: regulatory T cells; CD8: CD8+ T cells; CD4: CD4+ T cells.)

Possible Homo sapiens genes, matched automatically to the figure's text: TGFB1, TGFB2, TGFB3, IL10, JAK2, CALCR, CALR, SLC6A8, CD8A, CD8B, STAT3, TNF, IL1A, ATP8A2, HMGB1
